Relations of Homo sapiens DUT in Recon X, through Pathway Commons
These relations were computed from reaction records, so a cited paper may support only one of the underlying steps.

DUT catalyses a step that follows the step catalysed by NME1 [PMID 7050910, 8631816, 9070952, 9924799, 12799180]; NME2 [PMID 7050910, 8631816, 9070952, 9924799, 12799180]; NME4 [PMID 8631816, 9070952, 9098850, 9099850, 12799180]; RRM2B [PMID 6997299, 8483833, 8631816, 9070952, 12799180]; SLC25A19 [PMID 8631816, 9070952, 11226231, 12799180].
DUT catalyses a step that precedes the step catalysed by NT5M [PMID 8631816, 9070952, 10899995, 12799180]; TK2 [PMID 8631816, 9070952, 11812127, 12799180].
DUT controls consumption of dUTP [PMID 8631816, 9070952, 12799180].
DUT controls production of dUMP(2-) [PMID 8631816, 8805593, 9070952, 12799180].